CALM3 (Homo sapiens): relations recorded in PhosphoSitePlus

CALM3 has its phosphorylation controlled by CSNK2A1 [PMID 1520270, 8206911, 8639568, 14736917, 15363395, 22673903 and 1 more]; EGFR [PMID 8639568, 15866726, 22659450, 22673903, 25830911]; INSR [PMID 8639568, 15866726, 22659450, 22673903, 25830911]; SRC [PMID 8639568, 15866726, 22659450, 22673903, 25830911].
CALM3 has its state changed by EGFR [PMID 8639568, 15866726, 19341767, 22659450, 22673903, 25830911]; SRC [PMID 1708307, 8125934, 8316840, 8639568, 8903320, 9115251 and 21 more].